Tyrosinemia Type I
Source: PathBank, through Pathway Commons. Organism: Homo sapiens.
Genes (18): ADH1A, ALDH3A1, AOC1, COMT, DBH, DCT, DDC, FAH, GOT1, GSTZ1, HAAO, HGD, HPD, MAOA, MIF, PNMT, TAT, TYR
Small molecules (52): (3,4-dihydroxyphenyl)acetic acid; (4-hydroxy-3-methoxyphenyl)acetaldehyde; (R)-adrenaline; (R)-noradrenaline; 2-hydroxy-3-(4-hydroxyphenyl)prop-2-enoic acid; 2-oxoglutaric acid; 3,4-dihydroxymandelaldehyde; 3,4-dihydroxymandelic acid; 3,4-dihydroxyphenylacetaldehyde; 3,4-dihydroxyphenylethyleneglycol; 3-Methoxytyramine; 3-methoxy-4-hydroxyphenylglycolaldehyde; 4-fumarylacetoacetic acid; 4-hydroxyphenylacetic acid; 4-hydroxyphenylpyruvic acid; 4-maleylacetoacetic acid; 4a-hydroxytetrahydrobiopterin; 5,6,7,8-tetrahydrobiopterin; 5,6-dihydroxyindole; 5,6-dihydroxyindole-2-carboxylic acid; L-ascorbic acid; L-aspartic acid; L-dopa; L-dopachrome; L-dopaquinone; L-glutamic acid; L-tyrosine; Melanin; N(2)-[4-(indol-3-yl)butanoyl]-L-glutamine; S-adenosyl-L-homocysteine; S-adenosyl-L-methionine; Thuringione; Vanillylmandelic acid; Vanylglycol; acetoacetic acid; ammonia; carbon dioxide; catechol; dehydroascorbic acid; dioxygen; dopamine; fumaric acid; guaiacol; homogentisic acid; homovanillic acid; hydrogen peroxide; indole-5,6-quinone; leucodopachrome; methylamine; oxaloacetic acid; tyramine; water
Pathway Commons derived these pairs by rule from the database's reactions. Any PMIDs belong to those reactions, and may not test the pair.

Relations between its molecules:
- Each of ADH1A, HAAO catalyses a step that precedes the step catalysed by COMT.
- ALDH3A1 catalyses a step that precedes the step catalysed by COMT [PMID 1847521, 2071588, 11306106].
- AOC1 catalyses a step that precedes the step catalysed by ALDH3A1 [PMID 2071588, 8920635, 9653080, 10344773, 11306106, 12072962 and 1 more].
- COMT catalyses a step that precedes the step catalysed by MAOA [PMID 1847521, 3996536, 4398930, 7057187, 8515683, 8920635 and 8 more].
- DBH catalyses a step that precedes the step catalysed by COMT [PMID 567644, 14416204, 17880176]; MAOA [PMID 567644, 8920635, 9653080, 11812236, 14416204, 15035803]; PNMT [PMID 567644, 11900856, 13863458, 14416204].
- DCT catalyses a step that precedes the step catalysed by TYR [PMID 11171088].
- DDC catalyses a step that precedes the step catalysed by AOC1; DBH [PMID 567644, 4091266, 14416204]; MAOA [PMID 1540578, 2590185, 2764901, 4091266, 6408492, 8211186 and 3 more].
- GOT1 catalyses a step that precedes the step catalysed by TAT [PMID 6128088, 7460273, 7999802, 27827456].
- GSTZ1 catalyses a step that precedes the step catalysed by FAH [PMID 1998338, 2195095, 5027618, 8364576, 9396740, 10373324 and 5 more].
- HGD catalyses a step that precedes the step catalysed by GSTZ1 [PMID 8782815, 9396740, 10373324, 10876237, 11327815, 12852784 and 4 more].
- HPD catalyses a step that precedes the step catalysed by HGD [PMID 3037254, 5487549, 8782815, 9728330, 10876237, 10942115 and 8 more].
- MAOA catalyses a step that precedes the step catalysed by ADH1A [PMID 3466164, 8920635, 9653080, 15035803]; ALDH3A1 [PMID 2071588, 3753983, 4156831, 6422947, 8255365, 8920635 and 9 more].
- PNMT catalyses a step that precedes the step catalysed by COMT [PMID 11900856, 13863458, 17880176]; MAOA [PMID 8920635, 9653080, 15035803].
- TAT catalyses a step that precedes the step catalysed by DDC, MIF; GOT1 [PMID 6128088, 7460273, 7999802, 27827456]; HPD [PMID 3037254, 5487549, 6128088, 7999802, 9728330, 10942115 and 7 more].
- TYR catalyses a step that precedes the step catalysed by DBH.
- Each of 3,4-dihydroxyphenylethyleneglycol, 3,4-dihydroxymandelic acid, (3,4-dihydroxyphenyl)acetic acid is consumed under control of COMT [PMID 11160877].
- Each of Thuringione, N(2)-[4-(indol-3-yl)butanoyl]-L-glutamine, 3-Methoxytyramine is consumed under control of MAOA.
- 5,6,7,8-tetrahydrobiopterin is consumed under control of DDC.
- Each of water, 4-fumarylacetoacetic acid is consumed under control of FAH.
- dioxygen is consumed under control of DBH, HGD, HPD.
- S-adenosyl-L-methionine is consumed under control of PNMT.
- tyramine is consumed under control of AOC1, TYR; MAOA [PMID 10647887, 21405131].
- L-dopa is consumed under control of DDC; TYR [PMID 5294951, 23053666].
- L-dopachrome is consumed under control of DCT, TYR.
- 4-hydroxyphenylpyruvic acid is consumed under control of HPD, MIF, TAT.
- L-glutamic acid is consumed under control of TAT.
- L-aspartic acid is consumed under control of GOT1.
- L-tyrosine is consumed under control of DDC; TAT [PMID 1973834].
- dopamine is consumed under control of COMT [PMID 11160877]; DBH; MAOA [PMID 26721607].
- (R)-noradrenaline is consumed under control of COMT [PMID 11160877]; MAOA [PMID 10647887, 18361446, 21405131]; PNMT.
- 5,6-dihydroxyindole-2-carboxylic acid is consumed under control of TYR.
- 5,6-dihydroxyindole is consumed under control of TYR [PMID 1429711, 3089298, 7813420, 9758418, 16965273, 17083485 and 2 more].
- 3,4-dihydroxymandelaldehyde is consumed under control of ADH1A [PMID 3466164]; ALDH3A1 [PMID 10424772, 12616643].
- 3-methoxy-4-hydroxyphenylglycolaldehyde is consumed under control of ALDH3A1.
- 3,4-dihydroxyphenylacetaldehyde is consumed under control of HAAO.
- (4-hydroxy-3-methoxyphenyl)acetaldehyde is consumed under control of ALDH3A1 [PMID 6422947, 9732974].
- guaiacol is consumed under control of COMT.
- (R)-adrenaline is consumed under control of COMT [PMID 10064789, 11160877]; MAOA.
- L-ascorbic acid is consumed under control of DBH.
- 2-oxoglutaric acid is consumed under control of GOT1, TAT.
- homogentisic acid is consumed under control of HGD.
- 4-maleylacetoacetic acid is consumed under control of GSTZ1.
- 3,4-dihydroxyphenylethyleneglycol is used to produce Vanylglycol, catechol.
- Each of Thuringione, N(2)-[4-(indol-3-yl)butanoyl]-L-glutamine is used to produce 3-methoxy-4-hydroxyphenylglycolaldehyde, ammonia, hydrogen peroxide.
- 5,6,7,8-tetrahydrobiopterin is used to produce 4a-hydroxytetrahydrobiopterin [PMID 2575455, 8101641, 8889590, 9450897, 9642259, 9920892 and 5 more]; dopamine.
- Each of water, 4-fumarylacetoacetic acid is used to produce acetoacetic acid, fumaric acid.
- dioxygen is used to produce (R)-noradrenaline, 4-maleylacetoacetic acid, carbon dioxide, dehydroascorbic acid, homogentisic acid, water.
- S-adenosyl-L-methionine is used to produce S-adenosyl-L-homocysteine [PMID 1528988, 1594447, 1847521, 1965190, 2001229, 2403362 and 29 more]; (R)-adrenaline.
- tyramine is used to produce (4-hydroxy-3-methoxyphenyl)acetaldehyde, L-dopa, dopamine; ammonia, hydrogen peroxide [PMID 4016087, 17400359, 19588076].
- L-dopa is used to produce 4a-hydroxytetrahydrobiopterin, dopamine; L-dopaquinone [PMID 5294951, 10903891].
- L-dopachrome is used to produce 5,6-dihydroxyindole, 5,6-dihydroxyindole-2-carboxylic acid.
- 4-hydroxyphenylpyruvic acid is used to produce 2-hydroxy-3-(4-hydroxyphenyl)prop-2-enoic acid, 2-oxoglutaric acid, L-tyrosine, carbon dioxide, homogentisic acid.
- L-glutamic acid is used to produce 2-oxoglutaric acid, L-tyrosine.
- L-dopaquinone is used to produce leucodopachrome [PMID 5294951, 16743827, 18435614, 18920770].
- L-aspartic acid is used to produce L-glutamic acid, oxaloacetic acid.
- L-tyrosine is used to produce 4-hydroxyphenylpyruvic acid, L-glutamic acid, tyramine.
- dopamine is used to produce (R)-noradrenaline, 3,4-dihydroxyphenylacetaldehyde, 3-Methoxytyramine, ammonia, catechol, dehydroascorbic acid, hydrogen peroxide, water.
- (R)-noradrenaline is used to produce (R)-adrenaline, 3,4-dihydroxymandelaldehyde, S-adenosyl-L-homocysteine, Thuringione, ammonia, catechol, hydrogen peroxide.
- Each of 5,6-dihydroxyindole-2-carboxylic acid, indole-5,6-quinone is used to produce Melanin.
- 5,6-dihydroxyindole is used to produce indole-5,6-quinone.
- 3,4-dihydroxymandelic acid is used to produce Vanillylmandelic acid, catechol.
- 3,4-dihydroxymandelaldehyde is used to produce 3,4-dihydroxyphenylethyleneglycol [PMID 3466164]; 3,4-dihydroxymandelic acid [PMID 3466164, 10424772, 11790142, 11958479, 12604221, 12616643].
- 3-methoxy-4-hydroxyphenylglycolaldehyde is used to produce Vanillylmandelic acid.
- 3,4-dihydroxyphenylacetaldehyde is used to produce (3,4-dihydroxyphenyl)acetic acid.
- (4-hydroxy-3-methoxyphenyl)acetaldehyde is used to produce 4-hydroxyphenylacetic acid; homovanillic acid [PMID 1898068, 6422947, 9732974, 17379813, 18621017].
- guaiacol is used to produce 3-Methoxytyramine, N(2)-[4-(indol-3-yl)butanoyl]-L-glutamine, Thuringione, Vanillylmandelic acid, Vanylglycol, catechol, homovanillic acid.
- (R)-adrenaline is used to produce 3,4-dihydroxymandelaldehyde, N(2)-[4-(indol-3-yl)butanoyl]-L-glutamine, catechol, hydrogen peroxide, methylamine.
- L-ascorbic acid is used to produce (R)-noradrenaline, dehydroascorbic acid, water.
- 2-oxoglutaric acid is used to produce 4-hydroxyphenylpyruvic acid, L-glutamic acid, oxaloacetic acid.
- (3,4-dihydroxyphenyl)acetic acid is used to produce catechol, homovanillic acid.
- homogentisic acid is used to produce 4-maleylacetoacetic acid.
- 4-maleylacetoacetic acid is used to produce 4-fumarylacetoacetic acid.
- leucodopachrome is used to produce L-dopachrome.
- 3-Methoxytyramine is used to produce (4-hydroxy-3-methoxyphenyl)acetaldehyde, ammonia, hydrogen peroxide.
- ADH1A controls production of 3,4-dihydroxyphenylethyleneglycol [PMID 3466164].
- ALDH3A1 controls production of 4-hydroxyphenylacetic acid, Vanillylmandelic acid; 3,4-dihydroxymandelic acid [PMID 10424772, 12616643]; homovanillic acid [PMID 6422947, 9732974].
- AOC1 controls production of ammonia [PMID 19764817]; hydrogen peroxide [PMID 2051998, 3111885, 7040832, 8144586, 8920635, 9119395 and 11 more]; (4-hydroxy-3-methoxyphenyl)acetaldehyde.
- COMT controls production of 3-Methoxytyramine, N(2)-[4-(indol-3-yl)butanoyl]-L-glutamine, Thuringione, Vanillylmandelic acid, Vanylglycol, catechol; homovanillic acid [PMID 1847521, 13416264].
- DBH controls production of (R)-noradrenaline, dehydroascorbic acid, water.
- DCT controls production of 5,6-dihydroxyindole-2-carboxylic acid.
- DDC controls production of 4a-hydroxytetrahydrobiopterin, dopamine, tyramine.
- FAH controls production of acetoacetic acid, fumaric acid.
- GOT1 controls production of L-glutamic acid, oxaloacetic acid.
- GSTZ1 controls production of 4-fumarylacetoacetic acid.
- HAAO controls production of (3,4-dihydroxyphenyl)acetic acid.
- HGD controls production of 4-maleylacetoacetic acid.
- HPD controls production of carbon dioxide, homogentisic acid.
- MAOA controls production of ammonia [PMID 4398930, 6408492, 8211186, 8515683]; hydrogen peroxide [PMID 2764901, 3996536, 4156831, 4398930, 6408492, 8211186 and 12 more]; methylamine; 3,4-dihydroxymandelaldehyde [PMID 8211186, 8920635, 9653080, 15035803]; 3-methoxy-4-hydroxyphenylglycolaldehyde [PMID 3996536, 8920635, 9653080, 15035803]; 3,4-dihydroxyphenylacetaldehyde [PMID 8920635, 9653080, 11812236, 15035803]; (4-hydroxy-3-methoxyphenyl)acetaldehyde [PMID 10867119].
- MIF controls production of 2-hydroxy-3-(4-hydroxyphenyl)prop-2-enoic acid.
- PNMT controls production of (R)-adrenaline, S-adenosyl-L-homocysteine.
- TAT controls production of 2-oxoglutaric acid, 4-hydroxyphenylpyruvic acid, L-glutamic acid; L-tyrosine [PMID 1973834].
- TYR controls production of L-dopa [PMID 5294951]; L-dopaquinone [PMID 4853153, 5294951, 6766744, 9770375, 11812790, 12028586 and 4 more]; 5,6-dihydroxyindole, Melanin, dopamine, indole-5,6-quinone.
- Each of 3,4-dihydroxyphenylethyleneglycol, (R)-noradrenaline, 3,4-dihydroxymandelic acid reacts with guaiacol.
- 5,6,7,8-tetrahydrobiopterin reacts with L-dopa.
- water reacts with 4-fumarylacetoacetic acid.
- dioxygen reacts with 4-hydroxyphenylpyruvic acid, L-ascorbic acid, dopamine, homogentisic acid.
- S-adenosyl-L-methionine reacts with (R)-noradrenaline.
- 4-hydroxyphenylpyruvic acid reacts with L-glutamic acid.
- Each of L-aspartic acid, L-tyrosine reacts with 2-oxoglutaric acid.
- dopamine reacts with L-ascorbic acid, guaiacol.
- guaiacol reacts with (3,4-dihydroxyphenyl)acetic acid, (R)-adrenaline.